Regulator: MTMR4 (myotubularin related protein 4)
Species: Homo sapiens
Database: CollecTRI2
Regulator class: candidate transcription cofactor
Content: signed links from curated resources and from text mining of abstracts (ExTRI2); counts in brackets are statements of an increase or a decrease

Repressed targets (1):
- SMAD3 (SMAD family member 3): ExTRI2; PMID 20061380

Targets with no sign in the literature, given a positive sign by the database's default rules (4):
- MTMR3 (myotubularin related protein 3): ExTRI2; PMID 11302699
- TFEB (transcription factor EB): ExTRI2; PMID 29962048
- VAMP3 (vesicle associated membrane protein 3): ExTRI2; PMID 20736309
- VTI1B (vesicle transport through interaction with t-SNAREs 1B): ExTRI2; PMID 20736309
